p53-Independent G1/S DNA Damage Checkpoint

Organism: Homo sapiens
Source: Reactome R-HSA-69613

Part of: G1/S DNA Damage Checkpoints
Contains the pathways:
- Ubiquitin-Mediated Degradation of Phosphorylated Cdc25A

The G1/S arrest induced by DNA damage has been ascribed to the transcription factor and tumor suppressor protein TP53 (p53). To be effective within minutes after DNA damage, induction of the G1/S block should exploit transcription- and protein synthesis-independent mechanisms (reviewed in Shackelford et al. 1999).
Upon exposure to ultraviolet light (UV) or ionizing radiation (IR), the abundance and activity of the protein phosphatase CDC25A, required for G1/S transition, rapidly decreases in a p53-independent manner (Mailand et al. 2000, reviewed in Teixeira and Reed 2013). The rapid ubiquitin- and proteasome-dependent destruction of CDC25A phosphatase prevents entry of a cell into S phase by maintaining the Cyclin E:CDK2 (CCNE:CDK2) and, to a lesser extent, Cyclin A:CDK2 (CCNA:CDK2) complexes in their inhibitory phosphorylated (p-Y15) form (Mailand et al. 2000, reviewed in Teixeira and Reed 2013). The destruction of CDC25A in response to UV exposure is dependent on CHEK1 (Chk1) activity (Mailand et al. 2000, reviewed in Teixeira and Reed 2013) while CHEK2 (Chk2) contributes to CDC25A destruction in response to IR (Falck et al. 2001, reviewed in Bartek and Lukas 2001). For details, please refer to events "Phosphorylation of CDC25A by CHEK1", "Phosphorylation of CDC25A by CHEK2", and "CHEK1 phosphorylates CHEK2-phosphorylated CDC25A". The CDC25A-dependent G1/S arrest is reversible, allowing cells to repair UV-induced DNA damage before the onset of DNA replication (Mailand et al. 2000, reviewed in Teixeira and Reed 2013).
The overexpression of CDC25A overrides CHEK1-induced G1/S arrest in vitro and has been reported in a subset of aggressive human tumors (Mailand et al. 2000, reviewed in Fernandez-Vidal et al. 2008).
CHEK1- and CDC25A-mediated G1/S arrest precedes TP53/CDKN1A (p53/p21)-mediated G1/S arrest (Mailand et al. 2000, reviewed in Bartek and Lukas).
PMID: 19075564, 10229703, 10827953, 23495935, 11698191, 11298456

Participating genes (sub-pathways included) (51): ADRM1, BTRC, CDC25A, CHEK1, CHEK2, CSNK1A1, CSNK1E, CUL1, FBXW11, GSK3B, MAPK11, MAPK14, NEK11, PLK3, PSMA1, PSMA2, PSMA3, PSMA4, PSMA5, PSMA6, PSMA7, PSMB1, PSMB2, PSMB3, PSMB4, PSMB5, PSMB6, PSMB7, PSMC1, PSMC2, PSMC3, PSMC4, PSMC5, PSMC6, PSMD1, PSMD11, PSMD12, PSMD13, PSMD14, PSMD2, PSMD3, PSMD6, PSMD7, PSMD8, RBX1, RPS27A, SEM1, SKP1, UBA52, UBB, UBC